# KDM5B (lysine demethylase 5B)

Organism: Homo sapiens
Source: CollecTRI
Content: signed transcription factor to target gene interactions collected from curated and text-mined resources

Activated targets (2):
- MT1H (metallothionein 1H): ExTRI, GEREDB; PMID 17709396
- FOXA1 (forkhead box A1): ExTRI, NTNU curated; PMID 24802759

Repressed targets (1):
- SMAD7 (SMAD family member 7): GEREDB; PMID 20863814

Targets with no sign in the literature, counted as activated by default (35):
- ABCA4 (ATP binding cassette subfamily A member 4): IntAct; PMID 24937458
- ACTBL2 (actin beta like 2): IntAct; PMID 24937458
- BMI1 (BMI1 proto-oncogene, polycomb ring finger): ExTRI; PMID 18591252
- BRCA2 (BRCA2 DNA repair associated): ExTRI; PMID 18940788
- CALML5 (calmodulin like 5): IntAct; PMID 24937458
- CAV1 (caveolin 1): IntAct; PMID 24937458
- CCND1 (cyclin D1): ExTRI; PMID 21969366
- CDC14A (cell division cycle 14A): IntAct; PMID 24937458
- CDKN1A (cyclin dependent kinase inhibitor 1A): ExTRI; PMID 22371483
- CDKN1B (cyclin dependent kinase inhibitor 1B): ExTRI; PMID 18591252
- CFC1 (cryptic, EGF-CFC family member 1): ExTRI; PMID 21448134
- CHST3 (carbohydrate sulfotransferase 3): IntAct; PMID 24937458
- CLDN1 (claudin 1): IntAct; PMID 24937458
- DNAJB12 (DnaJ heat shock protein family (Hsp40) member B12): IntAct; PMID 24937458
- ELF3 (E74 like ETS transcription factor 3): IntAct; PMID 24937458
- ESRP1 (epithelial splicing regulatory protein 1): IntAct; PMID 24937458
- FGFR1 (fibroblast growth factor receptor 1): ExTRI; PMID 21448134, 22152480, 22371483, 23970103
- FOXG1 (forkhead box G1): GEREDB; PMID 17973255
- FST (follistatin): IntAct; PMID 24937458
- GHRHR (growth hormone releasing hormone receptor): ExTRI; PMID 23970103
- HEXIM1 (HEXIM P-TEFb complex subunit 1): ExTRI; PMID 24844355
- hsa-miR-31-5p: ExTRI; PMID 24582497
- KDM4A (lysine demethylase 4A): ExTRI; PMID 23884959
- KDM5B (lysine demethylase 5B): ExTRI; PMID 24481781
- KRT16 (keratin 16): ExTRI; PMID 22152480
- MCAT (malonyl-CoA-acyl carrier protein transacylase): ExTRI; PMID 17709396
- ME3 (malic enzyme 3): ExTRI; PMID 21448134, 22371483, 23970103
- MIR17HG (miR-17-92a-1 cluster host gene): ExTRI; PMID 21897363
- MYC (MYC proto-oncogene, bHLH transcription factor): ExTRI; PMID 24481781
- PALD1 (phosphatase domain containing paladin 1): IntAct; PMID 24937458
- PRODH (proline dehydrogenase 1): ExTRI; PMID 18940788
- PTGIS (prostaglandin I2 synthase): IntAct; PMID 24937458
- SPDEF (SAM pointed domain containing ETS transcription factor): IntAct; PMID 24937458
- TGFB2 (transforming growth factor beta 2): IntAct; PMID 24937458
- WNT3A (Wnt family member 3A): IntAct; PMID 24937458
